MNXR149393: ferredoxin--NAD(+) reductase

Reaction: NADH + 2 an oxidized ferredoxin [iron-sulfur] cluster = 2 a reduced ferredoxin [iron-sulfur] cluster + H(+) + NAD(+)
Mass and charge balanced.
Compounds:
- NADH (MNXM10; chebi:57945), C21H27N7O14P2, charge -2, SMILES NC(=O)C1=CN([C@@H]2O[C@H](COP(=O)([O-])OP(=O)([O-])OC[C@H]3O[C@@H](N4C=NC5=C4N=CN=C5N)[C@H](O)[C@@H]3O)[C@@H](O)[C@H]2O)C=CC1
- an oxidized ferredoxin [iron-sulfur] cluster (MNXM178; metacycM:Oxidized-ferredoxins), Fe2S2*8, charge 2, SMILES [*][*][Fe+3]1([*][*])[S-2][Fe+3]([*][*])([*][*])[S-2]1
- a reduced ferredoxin [iron-sulfur] cluster (MNXM169; metacycM:Reduced-ferredoxins), Fe2S2*8, charge 1, SMILES [*][*][Fe+2]1([*][*])[S-2][Fe+3]([*][*])([*][*])[S-2]1
- H(+) (MNXM1; mnx:PROTON), H, charge 1, SMILES [H+]
- NAD(+) (MNXM8; chebi:57540), C21H26N7O14P2, charge -1, SMILES NC(=O)C1=CC=C[N+]([C@@H]2O[C@H](COP(=O)([O-])OP(=O)([O-])OC[C@H]3O[C@@H](N4C=NC5=C4N=CN=C5N)[C@H](O)[C@@H]3O)[C@@H](O)[C@H]2O)=C1
EC numbers: 1.18.1.3 (ferredoxin--NAD(+) reductase)

The same reaction in each source database:
- SABIO-RK 5464: NAD+ + H+ + 2 Reduced ferredoxin = NADH + 2 Oxidized ferredoxin
